GHSR1a-SSTR5 complex
Homo sapiens, CORUM

GHS-R1a-SST5 complex suppresses glucose-stimulated insulin secretion from pancreatic beta-cells and cAMP accumulation. The formation of GHS-R1a-SST5 complexes is dependent on the ratio of ghrelin to SST. A high ratio enhances heteromer formation and Galpha(i/o) coupling, whereas a low ratio destabilizes heteromer conformation, restoring GHS-R1a-Galpha(q11) coupling. GHSR1A (Q92847-1) is a splice variant of GHSR.

Functions: G protein-coupled receptor signaling pathway; cAMP-mediated signaling; insulin secretion; glucose homeostasis
Cell line: HEK293 cells
Purification: fluorescence technology
Reference: PMID 23112170

Subunits (2):
- GHSR (growth hormone secretagogue receptor): Growth hormone secretagogue receptor type 1
- SSTR5 (somatostatin receptor 5): Somatostatin receptor type 5
